Type: protein
Organism: Homo sapiens

Curated causal relations that act on it:
SRC (Proto-oncogene tyrosine-protein kinase Src) up-regulates the activity of [this protein] by phosphorylation at Tyr246 (RRLCEHKyGNAPRVR).
  Evidence (PMID 32238881; Homo sapiens, colorectal cancer cell): Src phosphorylated [this protein] at the tyrosine 246 (Y246) site in vitro and ex vivo. Knockdown and knockout of Src downregulated the phosphorylation of [this protein]. Importantly, phosphorylation of [this protein] by Src enhanced the activity and stability of [this protein], thereby promoting the migration, invasion, and EMT of CRC cells.
  Evidence (PMID 32238881; Homo sapiens): Src enhances the stability of [this protein]. We observed that, active Src distinctly phosphorylated the Y246 site of [this protein].

SRC (Proto-oncogene tyrosine-protein kinase Src) stabilizes [this protein] by phosphorylation at Tyr246 (RRLCEHKyGNAPRVR).
  Evidence (PMID 32238881; Homo sapiens, colorectal cancer cell): Src phosphorylated [this protein] at the tyrosine 246 (Y246) site in vitro and ex vivo. Knockdown and knockout of Src downregulated the phosphorylation of [this protein]. Importantly, phosphorylation of [this protein] by Src enhanced the activity and stability of [this protein], thereby promoting the migration, invasion, and EMT of CRC cells.

Regulated entity: BCKDK
Identifier: O14874
Protein name: Branched-chain alpha-ketoacid dehydrogenase kinase